Relations of Homo sapiens B3GNT3 in KEGG, through Pathway Commons
The pairs below are inferred automatically from reactions and complexes. Any citations are for those, not for the pair itself.

B3GNT3 catalyses a step that follows the step catalysed by EXTL3; GCNT3; GCNT4; LFNG; MGAT5B; OGT; POMGNT1.
B3GNT3 catalyses a step that precedes the step catalysed by AK3; B3GLCT; ENTPD3; ENTPD5; EXTL3; GBGT1; GCNT3; GCNT4; GXYLT1; LFNG; MGAT5B; OGT; PLOD3; PNPT1; POGLUT1; POMGNT1.